Reaction: O2 + D-Mannoheptose <-> H2O2 + 2-Dehydro-D-mannoheptose (SABIO-RK)

Trametes ochracea: pyranose oxidase (EC 1.1.3.10), p2o (Q7ZA32). Source: Purification and characterization of pyranose oxidase from the white rot fungus Trametes multicolor (PMID 11472941).
  - D-Mannoheptose + O2 => 2-Dehydro-D-mannoheptose + H2O2; tissue mycelium; rate law Michaelis-Menten; recombinant; pH 6.5, 30 °C; Km(D-Mannoheptose) 0.11 M, kcat/Km(D-Mannoheptose) 42 M^-1 s^-1, kcat 4.4 s^-1, Vmax 1.633e-05 mol s^-1 g^-1